Neomethymycin (cpd08792) in ModelSEED biochemistry

formula C25H44NO7, charge 1, mass 470.0; SMILES C[C@@H]1C[C@H]([NH+](C)C)[C@@H](O)[C@H](O[C@H]2[C@@H](C)C[C@@H](C)C(=O)/C=C/[C@@H](C)[C@@H]([C@@H](C)O)OC(=O)[C@@H]2C)O1; InChIKey UEIVQYHYALXCBD-OTUJEKPESA-O

Synonyms: (3R,4S,5S,7R,9E,11R,12S)-12-[(1R)-1-hydroxyethyl]-3,5,7,11-tetramethyl-2,8-dioxooxacyclododec-9-en-4-yl 3,4,6-trideoxy-3-(dimethylazaniumyl)-beta-D-xylo-hexopyranoside

KEGG C11995; MetaCyc CPD-13833; ChEBI 77353

Formed in:
- NADPH + O2 + H+ + YC-17 => H2O + NADP + Neomethymycin (rxn04323, EC 1.14.13.185)
- H2O [inside] + ATP [inside] + Neomethymycin [inside] => ADP [inside] + Phosphate [inside] + H+ [inside] + Neomethymycin [outside] (rxn18773, EC 3.6.3.44)
- O2 + 2 H+ + YC-17 + 2 Reduced-ferredoxins <=> H2O + Neomethymycin + 2 Oxidized-ferredoxins (rxn43547)
- O2 + 2 H+ + YC-17 + 2 reduced [2Fe-2S]-[ferredoxin] <=> H2O + Neomethymycin + 2 oxidized [2Fe-2S]-[ferredoxin] (rxn51199)
Consumed in:
- O2 + 2 H+ + Neomethymycin + 2 Reduced-ferredoxins <=> H2O + 2 Oxidized-ferredoxins + Novamethymycin (rxn44675)